A KEGG ortholog group

Pathways:
  MAPK signaling pathway - fly (map04013)
  MicroRNAs in cancer (map05206)

This ortholog is protein sprouty homolog 2.
KEGG ortholog K17383
Symbol: SPRY2

Genes in model organisms:
  Homo sapiens (human): SPRY2
  Mus musculus (house mouse): Spry2
  Drosophila melanogaster (fruit fly): sty
  Rattus norvegicus (rat): Spry2
  Danio rerio (zebrafish): spry2

References:
  Hacohen N et al. sprouty encodes a novel antagonist of FGF signaling that patterns apical branching of the Drosophila airways. Cell 92:253-63 (1998) PMID:9458049
